Organism: Burkholderia cenocepacia (strain ATCC BAA-245 / DSM 16553 / LMG 16656 / NCTC 13227 / J2315 / CF5610) (Burkholderia cepacia (strain J2315))

Sub-pathway: pyridoxine 5'-phosphate from D-erythrose 4-phosphate
Step 3 of 5: Phosphoserine aminotransferase, gene serC (BceJ2315_28910), UniProt B4EB45, EC 2.6.1.52
  O-phospho-L-serine + 2-oxoglutarate = 3-phosphooxypyruvate + L-glutamate [RHEA:14329]
  4-(phosphooxy)-L-threonine + 2-oxoglutarate = (R)-3-hydroxy-2-oxo-4-phosphooxybutanoate + L-glutamate [RHEA:16573]
  Cofactors: pyridoxal 5'-phosphate
  Location: Cytoplasm
  Function: Catalyzes the reversible conversion of 3-phosphohydroxypyruvate to phosphoserine and of 3-hydroxy-2-oxo-4-phosphonooxybutanoate to phosphohydroxythreonine.
  Evidence for the pathway: by sequence model

Pathway: pyridoxine 5'-phosphate biosynthesis (cofactor biosynthesis) in Burkholderia cenocepacia (strain ATCC BAA-245 / DSM 16553 / LMG 16656 / NCTC 13227 / J2315 / CF5610) (Burkholderia cepacia (strain J2315)).
